Organism: Homo sapiens

Complexes listed under this subunit:
- [this subunit], UFC1 [PDB; PDB:8bzr]
- [this subunit] x2 [PDB; PDB:5ia7, PDB:5ia8]
- [this subunit] x2, UBA5 [PDB, hu.MAP, hu.MAP2; PDB:5hkh, PDB:6h77, PDB:5iaa, PDB:5l95]

Subunit: UFM1